Relations of Homo sapiens 3-(all-trans-heptaprenyl)benzene-1,2-diol in HumanCyc, through Pathway Commons
The pairs below are inferred automatically from reactions and complexes. Any citations are for those, not for the pair itself.

3-(all-trans-heptaprenyl)benzene-1,2-diol is used to produce 2-methoxy-6-(all-trans-heptaprenyl)phenol; S-adenosyl-L-homocysteine zwitterion.
3-(all-trans-heptaprenyl)benzene-1,2-diol reacts with S-adenosyl-L-methionine zwitterion.